Polypeptide chain elongation in Rhodopseudomonas palustris (strain TIE-1)

Class: Protein biosynthesis

Member: Elongation factor P, gene efp (Rpal_2792), UniProt B3QHV4
  Location: Cytoplasm
  Function: Involved in peptide bond synthesis. Stimulates efficient translation and peptide-bond synthesis on native or reconstituted 70S ribosomes in vitro. Probably functions indirectly by altering the affinity of the ribosome for aminoacyl-tRNA, thus increasing their reactivity as acceptors for peptidyl transferase.
  Evidence for the pathway: by sequence model
